decanoic acid
Solenopsis invicta, Comparative Toxicogenomics Database, MeSH C031071

Decanoic acid results in increased activity of protein:
- HSTRPA (PMID 29445768)

Interactions in context:
- [decanoic acid results in increased activity of HSTRPA protein] which results in increased uptake of Calcium (PMID 29445768)

Effects on cell and tissue processes:
- [[decanoic acid results in increased activity of HSTRPA protein] which results in increased detection of chemical stimulus involved in sensory perception of pain] which results in increased behavioral response to chemical pain, in Body Regions (PMID 29445768)
- [decanoic acid results in increased activity of HSTRPA protein] which results in increased detection of chemical stimulus involved in sensory perception of pain, in Body Regions (PMID 29445768)
